E3 ubiquitin-protein ligase HERC2 (gene HERC2, UniProt O95714, HMDBP08656, locus 15q13); also called HECT domain and RCC1-like domain-containing protein 2

Organism: Homo sapiens
EC: 2.3.2.26
Location: Nucleus; Cytoplasm
General function: Involved in protein binding
Specific function: E3 ubiquitin-protein ligase that regulates ubiquitin- dependent retention of repair proteins on damaged chromosomes. Recruited to sites of DNA damage in response to ionizing radiation (IR) and facilitates the assembly of UBE2N and RNF8 promoting DNA damage-induced formation of 'Lys-63'-linked ubiquitin chains. Acts as a mediator of binding specificity between UBE2N and RNF8. Involved in the maintainance of RNF168 levels. E3 ubiquitin- protein ligase that promotes the ubiquitination and proteosomal degradation of XPA which influences the circadian oscillation of DNA excision repair activity
Domains: ZZ (PF00569), Cyt-b5 (PF00173), RCC1 (PF00415), HECT (PF00632), APC10 (PF03256), Cul7 (PF11515), MIB_HERC2 (PF06701)

Associated metabolites
Heme; Adenosine monophosphate; Pyrophosphate; Adenosine triphosphate; Phosphate

Gene Ontology
Component: cell part; protein complex; macromolecular complex; ubiquitin ligase complex; intracellular; nuclear ubiquitin ligase complex; anaphase-promoting complex
Function: cation binding; iron ion binding; heme binding; small conjugating protein ligase activity; ubiquitin-protein ligase activity; acid-amino acid ligase activity; ligase activity, forming carbon-nitrogen bonds; ion binding; metal ion binding; binding; catalytic activity; protein binding; transition metal ion binding; zinc ion binding; ligase activity
Process: regulation of mitotic cell cycle; regulation of cellular process; protein ubiquitination; regulation of biological process; macromolecule metabolic process; biological regulation; metabolic process; regulation of mitotic metaphase/anaphase transition; regulation of mitosis; regulation of cell cycle; protein modification by small protein conjugation; protein modification by small protein conjugation or removal; protein modification process; macromolecule modification

References
PMID 18669648, PMID 19690332, PMID 18691976, PMID 17081983, PMID 19413330, PMID 16572171, PMID 9949213, PMID 10720573, PMID 18252221, PMID 18252222, PMID 18172690, PMID 20457063, PMID 20023648, PMID 20304803